A KEGG ortholog group

[Reactions catalysed]
ATP + L-Aspartate + Ammonia <=> AMP + Diphosphate + L-Asparagine (R00483)

[Pathways]
Alanine, aspartate and glutamate metabolism (map00250)
Cyanoamino acid metabolism (map00460)
Metabolic pathways (map01100)
Biosynthesis of secondary metabolites (map01110)
Biosynthesis of amino acids (map01230)

[Functional classification]
Enzymes > 6. Ligases > 6.3  Forming carbon-nitrogen bonds > 6.3.1  Acid-D-ammonia (or amine) ligases (amide synthases) > 6.3.1.1  aspartate---ammonia ligase

Name of this ortholog: aspartate--ammonia ligase
KEGG ortholog K01914
Symbol: asnA
EC: 6.3.1.1

[Genes in model organisms]
Escherichia coli K-12 MG1655: asnA

[Cross-references]
COG: COG2502
GO: 0004071

[References]
Sugiyama A et al. Overexpression and purification of asparagine synthetase from Escherichia coli. Biosci Biotechnol Biochem 56:376-9 (1992) PMID:1369484
Kolodkin-Gal I et al. A linear pentapeptide is a quorum-sensing factor required for mazEF-mediated cell death in Escherichia coli. Science 318:652-5 (2007) doi:10.1126/science.1147248
